Cadmium
Cyprinodon variegatus, Comparative Toxicogenomics Database, MeSH D002104

Cadmium results in increased expression of mRNA:
- ATP5F1A, ATP5F1C, ATP5F1D, ATP5F1E, EEF1G, EEF2, EIF5A, RHO, RPLP0, RPLP2 (PMID 20447699)

Cadmium results in decreased expression of mRNA:
- HBB (PMID 20447699)

Cadmium results in decreased expression of mRNA alternative form:
- RPLP2 (PMID 20447699)

Interactions in context:
- Cadmium inhibits the reaction [Oxygen deficiency results in increased expression of EPO mRNA] (PMID 20447699)
